Usp17le (MGI:MGI:107697)
GO-CAM causal activity model. Organism: Mus musculus.

Annotated activities:
- Usp17le has cysteine-type deubiquitinase activity [PMID 8995226]
- Usp17le acts causally upstream of or within protein deubiquitination [PMID 8995226]